# C8x-C8y:*-O5x:N5x+N5x-N4x+N4x; C8y-C8y:*-*:C8y+N5x+S1a-C8y+N4x+S0; N5x-N4x:*-*:C8x+C8y-C8y+C8y; N5x-N4x:*-*:C8x+C8y-C8y+C8y
KEGG reaction class RC02207 (atom-type changes at the reaction centre, the different atoms and the matched atoms)

## Substrate-product pairs
6-Thioinosine-5'-monophosphate / 6-Thioxanthine 5'-monophosphate

## Reactions
6-Thioinosine-5'-monophosphate + NAD+ + H2O <=> 6-Thioxanthine 5'-monophosphate + NADH + H+ (R08240)

## Pathways
Drug metabolism - other enzymes (rn00983)

## Orthologs
IMP dehydrogenase [EC:1.1.1.205] (K00088)
